Target: hsa-miR-218
Organism: Homo sapiens
Identifier: MIMAT0000275

Regulation collected from pathway and interaction resources:
- EZH2 (Histone-lysine N-methyltransferase EZH2) represses transcription of hsa-miR-218 [TransmiR; PMID 25526925]
- HIF1A (Hypoxia-inducible factor 1-alpha) induces transcription of hsa-miR-218 [TransmiR; PMID 24767210]